Terpenoid biosynthesis in Metarhizium anisopliae (Entomophthora anisopliae)

Class: Secondary metabolite biosynthesis

Member: Polyprenyl transferase dpmaC, gene dpasC, UniProt P9WEX8, EC 2.5.1.-
  Cofactors: Mg(2+)
  Location: Membrane; Multi-pass membrane protein
  Function: Polyprenyl transferase; part of the gene cluster that mediates the biosynthesis of the diterpenoid pyrones subglutinols A and B (PubMed:32286350). The first step of the pathway is the synthesis of the alpha-pyrone moiety by the polyketide synthase dpmaA via condensation of one acetyl-CoA starter unit with 3 malonyl-CoA units and 2 methylations (Probable). The alpha-pyrone is then combined with geranylgeranyl pyrophosphate (GGPP) formed by the GGPP synthase dpmaD through the action of the prenyltransferase dpmaC to yield a linear alpha-pyrone diterpenoid (Probable). Subsequent steps in the diterpenoid pyrone biosynthetic pathway involve the decalin core formation, which is initiated by the epoxidation of the C10-C11 olefin by the FAD-dependent oxidoreductase dpmaE, and is followed by a cyclization cascade catalyzed by the terpene cyclase dpmaB (Probable). The dehydrogenase dpmaF is then involved in tetrahydrofuran (THF) ring formation at the C5 unit to complete the formation of subglutinols A and B (PubMed:32286350).
  Evidence for the pathway: experimental (PMID:32286350)
Member: Non-reducing polyketide synthase dpmaA, gene dpmaA, UniProt P9WEX6, EC 2.3.1.-
  Function: Non-reducing polyketide synthase; part of the gene cluster that mediates the biosynthesis of the diterpenoid pyrones subglutinols A and B (PubMed:32286350). The first step of the pathway is the synthesis of the alpha-pyrone moiety by the polyketide synthase dpmaA via condensation of one acetyl-CoA starter unit with 3 malonyl-CoA units and 2 methylations (Probable). The alpha-pyrone is then combined with geranylgeranyl pyrophosphate (GGPP) formed by the GGPP synthase dpmaD through the action of the prenyltransferase dpmaC to yield a linear alpha-pyrone diterpenoid (Probable). Subsequent steps in the diterpenoid pyrone biosynthetic pathway involve the decalin core formation, which is initiated by the epoxidation of the C10-C11 olefin by the FAD-dependent oxidoreductase dpmaE, and is followed by a cyclization cascade catalyzed by the terpene cyclase dpmaB (Probable). The dehydrogenase dpmaF is then involved in tetrahydrofuran (THF) ring formation at the C5 unit to complete the formation of subglutinols A and B (PubMed:32286350).
  Evidence for the pathway: experimental (PMID:32286350)
Member: Terpene cyclase dpmaB, gene dpmaB, UniProt P9WEX7, EC 4.2.3.-
  Location: Membrane; Multi-pass membrane protein
  Function: Terpene cyclase; part of the gene cluster that mediates the biosynthesis of the diterpenoid pyrones subglutinols A and B (PubMed:32286350). The first step of the pathway is the synthesis of the alpha-pyrone moiety by the polyketide synthase dpmaA via condensation of one acetyl-CoA starter unit with 3 malonyl-CoA units and 2 methylations (Probable). The alpha-pyrone is then combined with geranylgeranyl pyrophosphate (GGPP) formed by the GGPP synthase dpmaD through the action of the prenyltransferase dpmaC to yield a linear alpha-pyrone diterpenoid (Probable). Subsequent steps in the diterpenoid pyrone biosynthetic pathway involve the decalin core formation, which is initiated by the epoxidation of the C10-C11 olefin by the FAD-dependent oxidoreductase dpmaE, and is followed by a cyclization cascade catalyzed by the terpene cyclase dpmaB (Probable). The dehydrogenase dpmaF is then involved in tetrahydrofuran (THF) ring formation at the C5 unit to complete the formation of subglutinols A and B (PubMed:32286350).
  Evidence for the pathway: experimental (PMID:32286350)
Member: Geranylgeranyl pyrophosphate synthase dpmaD, gene dpmaD, UniProt P9WEX9, EC 2.5.1.-, 2.5.1.1, 2.5.1.29, 2.5.1.10
  isopentenyl diphosphate + dimethylallyl diphosphate = (2E)-geranyl diphosphate + diphosphate [RHEA:22408]
  isopentenyl diphosphate + (2E)-geranyl diphosphate = (2E,6E)-farnesyl diphosphate + diphosphate [RHEA:19361]
  isopentenyl diphosphate + (2E,6E)-farnesyl diphosphate = (2E,6E,10E)-geranylgeranyl diphosphate + diphosphate [RHEA:17653]
  Cofactors: Mg(2+)
  Evidence for the pathway: experimental (PMID:32286350)
Member: FAD-dependent monooxygenase dpmaE, gene dpmaE, UniProt P9WEY1, EC 1.-.-.-
  Cofactors: FAD
  Location: Membrane; Single-pass membrane protein
  Function: FAD-dependent monooxygenase; part of the gene cluster that mediates the biosynthesis of the diterpenoid pyrones subglutinols A and B (PubMed:32286350). The first step of the pathway is the synthesis of the alpha-pyrone moiety by the polyketide synthase dpmaA via condensation of one acetyl-CoA starter unit with 3 malonyl-CoA units and 2 methylations (Probable). The alpha-pyrone is then combined with geranylgeranyl pyrophosphate (GGPP) formed by the GGPP synthase dpmaD through the action of the prenyltransferase dpmaC to yield a linear alpha-pyrone diterpenoid (Probable). Subsequent steps in the diterpenoid pyrone biosynthetic pathway involve the decalin core formation, which is initiated by the epoxidation of the C10-C11 olefin by the FAD-dependent oxidoreductase dpmaE, and is followed by a cyclization cascade catalyzed by the terpene cyclase dpmaB (Probable). The dehydrogenase dpmaF is then involved in tetrahydrofuran (THF) ring formation at the C5 unit to complete the formation of subglutinols A and B (PubMed:32286350).
  Evidence for the pathway: experimental (PMID:32286350)
Member: FAD-linked oxidoreductase dpmaF, gene dpmaF, UniProt P9WEY2, EC 1.1.1.-
  Cofactors: FAD
  Function: FAD-linked oxidoreductase; part of the gene cluster that mediates the biosynthesis of the diterpenoid pyrones subglutinols A and B (PubMed:32286350). The first step of the pathway is the synthesis of the alpha-pyrone moiety by the polyketide synthase dpmaA via condensation of one acetyl-CoA starter unit with 3 malonyl-CoA units and 2 methylations (Probable). The alpha-pyrone is then combined with geranylgeranyl pyrophosphate (GGPP) formed by the GGPP synthase dpmaD through the action of the prenyltransferase dpmaC to yield a linear alpha-pyrone diterpenoid (Probable). Subsequent steps in the diterpenoid pyrone biosynthetic pathway involve the decalin core formation, which is initiated by the epoxidation of the C10-C11 olefin by the FAD-dependent oxidoreductase dpmaE, and is followed by a cyclization cascade catalyzed by the terpene cyclase dpmaB (Probable). The dehydrogenase dpmaF is then involved in tetrahydrofuran (THF) ring formation at the C5 unit to complete the formation of subglutinols A and B (PubMed:32286350).
  Evidence for the pathway: experimental (PMID:32286350)
